PRKACA (part 1 of 2)
Organism: Homo sapiens
Modification: phosphorylation
Protein name: cAMP-dependent protein kinase catalytic subunit alpha

Substrates and sites (the sources may list a subunit or partner of the modifying enzyme):
AANAT: Thr31 [HPRD, KEA, SIGNOR; PMID 11336675]; Thr76 [HPRD, phosphoELM]; Ser205 [HPRD, KEA, SIGNOR; PMID 11336675]; Ser250 [HPRD, PhosphoSite, phosphoELM]
ABCA1: Ser1042 [HPRD, KEA, PhosphoSite, Reactome, SIGNOR, phosphoELM; PMID 12196520]; Ser2054 [HPRD, KEA, PhosphoSite, Reactome, SIGNOR, phosphoELM; PMID 12196520]
ABCB1: Ser667 [HPRD, PhosphoSite, phosphoELM]; Ser671 [HPRD, PhosphoSite, phosphoELM]; Ser683 [HPRD, KEA, PhosphoSite, phosphoELM; PMID 7909431, 94220047]
ABCC8: Ser1571 [KEA; PMID 11749379]
ACACA: Ser78 [KEA, phosphoELM; PMID 7907095]; Ser115 [HPRD, KEA, PhosphoSite, phosphoELM; PMID 7907095]; Ser1123 [KEA; PMID 2900138, 7907095]; Ser1143 [KEA; PMID 2900138, 7907095]; Ser1201 [KEA, SIGNOR, phosphoELM; PMID 2900138, 7907095]; Ser1238 [HPRD, KEA, PhosphoSite, phosphoELM; PMID 2900138, 7907095]
ACADVL: Ser586 [PhosphoSite, SIGNOR; PMID 19889959]
ACLY: Ser455 [HPRD, KEA, PhosphoSite, SIGNOR, phosphoELM; PMID 10653665, 17924679, 18088087, 18452278, 18669648, 18767875, 19415658, 15302935, 17081983]
ADD1: Ser59 [PhosphoSite, phosphoELM]; Ser408 [HPRD, KEA, PhosphoSite, SIGNOR, phosphoELM; PMID 8810272]; Ser436 [HPRD, KEA, PhosphoSite, SIGNOR, phosphoELM; PMID 18669648, 8810272, 17081983]; Ser481 [KEA, PhosphoSite, SIGNOR; PMID 8810272]; Ser512 [PhosphoSite, phosphoELM]; Ser726 [KEA, PhosphoSite; PMID 9679146]
ADD2: Thr55 [PhosphoSite, phosphoELM]; Ser713 [HPRD, KEA, PhosphoSite, SIGNOR, phosphoELM; PMID 18452278, 19664994, 8810272, 9679146, 16116087]; Ser726 [HPRD, KEA, PhosphoSite, SIGNOR, phosphoELM; PMID 8810272, 9679146]
ADD3: Ser693 [KEA; PMID 9607561]
ADRB1: Ser312 [PhosphoSite]
ADRB2: Ser261 [PhosphoSite]; Ser262 [HPRD, PhosphoSite, phosphoELM]; Ser345 [HPRD, PhosphoSite, phosphoELM]; Ser346 [HPRD, PhosphoSite, phosphoELM]
AHNAK: Thr158 [KEA; PMID 17564427]
AICDA: Thr27 [PhosphoSite, SIGNOR; PMID 18417471]; Ser38 [HPRD, PhosphoSite, SIGNOR; PMID 18417471]
AKAP12: Ser627 [PhosphoSite, SIGNOR; PMID 14657015]; Ser696 [PhosphoSite, SIGNOR; PMID 14657015]; Ser698 [PhosphoSite, SIGNOR; PMID 14657015]; Ser772 [PhosphoSite, SIGNOR; PMID 14657015]
AKAP13: Ser1565 [HPRD, PhosphoSite, SIGNOR, phosphoELM; PMID 15229649]; Ser2733 [PhosphoSite, SIGNOR; PMID 15383279]; Ser2737 [PhosphoSite, phosphoELM]
AKAP9: Ser43 [PhosphoSite]
ALOX5: Ser272 [HPRD, PhosphoSite, phosphoELM]; Ser448 [PhosphoSite]; Ser524 [PhosphoSite, SIGNOR, phosphoELM; PMID 15280375]; Ser671 [PhosphoSite]
ANXA1: Thr216 [HPRD, PhosphoSite, phosphoELM]
APC: Ser2054 [HPRD, KEA, PhosphoSite, SIGNOR, phosphoELM; PMID 11050185]
APOBEC3B: Thr214 [PhosphoSite, SIGNOR; PMID 31165764]
APOBEC3G: Thr32 [PhosphoSite, SIGNOR; PMID 18836454]; Thr218 [PhosphoSite]
APP: Ser679 [PhosphoSite]
APPL1: Ser410 [PhosphoSite]
AQP2: Ser256 [HPRD, PhosphoSite, Reactome, phosphoELM]
AQP4: Ser276 [PhosphoSite]
AQP5: Ser156 [PhosphoSite, SIGNOR; PMID 26569106]
ARFGEF1: Ser883 [PhosphoSite, SIGNOR; PMID 16467138]
ARHGAP17: Ser702 [PhosphoSite, SIGNOR; PMID 26507661]
ARHGDIA: Ser174 [PhosphoSite, SIGNOR, phosphoELM; PMID 18768928]
ARHGEF6: Ser640 [SIGNOR; PMID 26507661]; Ser684 [PhosphoSite, SIGNOR; PMID 26507661]
ARPP19: Ser104 [PhosphoSite]
ARPP21: Ser58 [SIGNOR; PMID 10854908]
ASIC1: Ser525 [HPRD, KEA, PhosphoSite, phosphoELM; PMID 12578970]
ATF1: Ser63 [HPRD, KEA, PhosphoSite, SIGNOR, phosphoELM; PMID 20068231, 8663317, 11018520, 11335727, 11909979, 12414794, 8384217, 9016641]
ATF2: Ser62 [KEA, PhosphoSite, phosphoELM; PMID 15105425, 1661585, 92095966]
ATG16L1: Ser268 [PhosphoSite]; Ser269 [PhosphoSite]
ATP1A1: Ser943 [PhosphoSite]
ATP2B1: Ser1178 [HPRD, KEA, SIGNOR; PMID 18669648, 19651622, 20068231, 2548572, 17081983]
ATP5IF1: Ser39 [PhosphoSite]
ATR: Ser435 [PhosphoSite]
ATXN1: Ser775 [HPRD, PhosphoSite, phosphoELM]
AURKA: Thr288 [HPRD, KEA, NCI-PID, PhosphoSite, SIGNOR, phosphoELM; PMID 11039908, 16083426]
AVPR2: Ser255 [PhosphoSite]
BAD: Ser75 [HPRD, KEA, PhosphoNetworks, PhosphoSite, SIGNOR, phosphoELM; PMID 11983683, 10230394, 18794113]; Ser99 [HPRD, PhosphoNetworks, PhosphoSite, SIGNOR, phosphoELM; PMID 10230394, 10949026]; Ser118 [HPRD, KEA, NCI-PID, PhosphoNetworks, PhosphoSite, SIGNOR, phosphoELM; PMID 10837486, 10949026, 18669648, 18707149, 20166139, 10880354, 16403219, 10230394, 18794113]; Ser153 [HPRD, KEA; PMID 10837486, 10880354, 10949026]
BCAM: Ser621 [PhosphoSite]
BIRC5: Ser20 [PhosphoSite]
BRAF: Ser429 [HPRD, PhosphoSite, SIGNOR, phosphoELM; PMID 11510412]; Ser430 [HPRD, KEA, PhosphoSite; PMID 11510412]
BRSK2: Thr260 [PhosphoSite]; Thr306 [PhosphoSite]
C2orf88: Ser66 [PhosphoSite]
CA9: Thr443 [PhosphoSite, SIGNOR; PMID 22037869]
CACNA1C: Ser1535 [PhosphoSite]; Ser1597 [KEA; PMID 8664319]; Ser1645 [HPRD]; Ser1670 [KEA; PMID 8664319]; Ser1718 [HPRD]; Ser1897 [SIGNOR; PMID 28119464]; Ser1898 [HPRD, KEA; PMID 8612821, 9247274]; Ser1981 [HPRD, PhosphoSite; PMID 8612821, 9247274]
CACNA1D: Ser1700 [SIGNOR; PMID 19074150]; Ser1773 [SIGNOR; PMID 19074150]
CACNA1H: Ser1107 [PhosphoSite, SIGNOR; PMID 19131331]; Ser1144 [SIGNOR; PMID 19131331]
CACNA1S: Ser687 [KEA; PMID 2844809]; Ser1575 [SIGNOR; PMID 20937870]; Ser1617 [KEA; PMID 2844809]; Ser1757 [KEA; PMID 1322891]; Ser1854 [KEA; PMID 1322891]
CACNB2: Thr164 [KEA; PMID 10441130]; Thr165 [KEA; PMID 10441130]; Thr171 [KEA; PMID 10441130]; Thr191 [KEA; PMID 10441130]; Thr219 [HPRD, KEA, phosphoELM; PMID 10441130]; Ser459 [KEA; PMID 10441130, 10567342]; Ser460 [KEA; PMID 10441130, 10567342]; Ser462 [KEA; PMID 10441130, 10567342]; Ser466 [KEA; PMID 10441130, 10567342]; Ser473 [KEA; PMID 10441130, 10567342]; Ser476 [KEA; PMID 10441130, 10567342]; Ser478 [KEA; PMID 10441130, 10567342]; Ser479 [KEA; PMID 10441130, 10567342]; Ser480 [KEA; PMID 10441130, 10567342]; Ser481 [KEA; PMID 10441130, 10567342]; Ser482 [KEA; PMID 10441130, 10567342]; Ser483 [HPRD, KEA; PMID 10441130, 10567342]; Ser485 [KEA; PMID 10441130, 10567342]; Ser486 [KEA; PMID 10441130, 10567342]; Ser487 [KEA; PMID 10441130, 10567342]; Ser490 [KEA; PMID 10441130, 10567342]; Ser492 [KEA; PMID 10441130, 10567342]; Ser493 [KEA; PMID 10441130, 10567342]; Ser494 [KEA; PMID 10441130, 10567342]; Ser495 [HPRD, KEA; PMID 10441130, 10567342]; Ser496 [KEA; PMID 10441130, 10567342]; Ser505 [KEA; PMID 10441130, 10567342]; Ser506 [KEA; PMID 10441130, 10567342]; Ser507 [KEA; PMID 10441130, 10567342]; Ser509 [KEA; PMID 10441130, 10567342]; Ser510 [KEA; PMID 10441130, 10567342]; Ser511 [KEA; PMID 10441130, 10567342]; Ser514 [HPRD, KEA, SIGNOR, phosphoELM; PMID 10441130, 10567342]; Ser533 [HPRD, KEA, SIGNOR, phosphoELM; PMID 10441130, 10567342]; Ser534 [HPRD, KEA, SIGNOR, phosphoELM; PMID 10441130, 10567342]; Ser535 [HPRD, KEA; PMID 10441130, 10567342]
CACNG2: Thr321 [HPRD, KEA, SIGNOR; PMID 11805122]
CAD: Ser1406 [HPRD, KEA, PhosphoSite, SIGNOR, phosphoELM; PMID 11986331, 18669648, 18691976, 20068231, 4092695, 17206380]; His1856 [PhosphoSite]; Ser1859 [HPRD, KEA, PhosphoSite, SIGNOR, phosphoELM; PMID 17322306, 18669648, 18691976, 18707149, 18767875, 19651622, 19664994, 19664995, 20068231, 11986331, 17081983]
CAMKK1: Ser52 [KEA; PMID 11574070]; Ser74 [HPRD, KEA, PhosphoNetworks, PhosphoSite; PMID 10187789, 11574070]; Thr108 [HPRD, KEA, PhosphoNetworks, PhosphoSite, SIGNOR, phosphoELM; PMID 10187789, 11574070]; Ser458 [KEA, PhosphoNetworks; PMID 10187789, 11574070]; Ser475 [KEA, PhosphoNetworks, PhosphoSite; PMID 11574070]; Ser496 [KEA; PMID 10187789, 11574070]; Ser513 [HPRD, KEA, PhosphoSite; PMID 11574070]
CAMKK2: Ser100 [PhosphoSite]; Ser495 [PhosphoSite]; Ser511 [PhosphoSite]
CAPN1: Ser255 [PhosphoSite]; Ser256 [PhosphoSite]; Ser415 [PhosphoSite]; Ser418 [PhosphoSite]; Ser474 [PhosphoSite]
CAPN2: Ser369 [PhosphoSite, phosphoELM]; Thr370 [PhosphoSite, SIGNOR, phosphoELM; PMID 11909964]
CARM1: Ser447 [PhosphoSite]
CASP9: Ser99 [PhosphoSite, SIGNOR; PMID 15703181]; Ser183 [HPRD, PhosphoSite, SIGNOR, phosphoELM; PMID 15703181]; Ser195 [PhosphoSite, SIGNOR; PMID 15703181]
CAST: Ser133 [SIGNOR; PMID 36984009]
CBX3: Ser93 [HPRD, PhosphoSite, SIGNOR, phosphoELM; PMID 16531993]
CCND1: Ser90 [HPRD, KEA, PhosphoSite, SIGNOR, phosphoELM; PMID 8058338]; Ser197 [HPRD, KEA, PhosphoSite, phosphoELM; PMID 8058338]; Ser234 [HPRD, KEA, PhosphoSite, SIGNOR, phosphoELM; PMID 8058338]
CD44: Ser697 [HPRD, PhosphoSite, SIGNOR, phosphoELM; PMID 16785995]
CDC37: Ser97 [PhosphoSite]
CDK16: Ser12 [HPRD, KEA, PhosphoSite; PMID 12154078, 18691976]; Ser18 [HPRD; PMID 12154078, 18691976]; Ser86 [HPRD, PhosphoSite, phosphoELM]; Ser110 [HPRD, KEA, PhosphoSite; PMID 12154078, 18691976, 19651622, 20068231]; Ser116 [HPRD; PMID 12154078, 18691976, 19651622, 20068231]; Ser119 [HPRD, KEA, PhosphoSite; PMID 17322306, 18212344, 18691976, 19651622, 20068231, 12154078]; Ser125 [HPRD; PMID 17322306, 18212344, 18691976, 19651622, 20068231]; Ser153 [HPRD, KEA, PhosphoSite, SIGNOR; PMID 17322306, 18212344, 18669648, 18691976, 18767875, 19651622, 20068231, 12154078, 22184064]; Ser159 [HPRD; PMID 17322306, 18212344, 18669648, 18691976, 18767875, 19651622, 20068231]; Ser184 [HPRD, PhosphoSite, phosphoELM]; Ser193 [HPRD, PhosphoSite, phosphoELM]; Ser227 [HPRD, PhosphoSite, phosphoELM]
CDK18: Ser14 [SIGNOR; PMID 28361970]
CDK9: Ser347 [PhosphoSite]
CDKN2D: Thr141 [PhosphoSite]
CEBPB: Ser288 [HPRD, PhosphoSite, phosphoELM]
CETN1: Ser170 [HPRD, KEA, PhosphoSite, phosphoELM; PMID 11279195]
CETN2: Ser170 [PhosphoSite, phosphoELM]
CFTR: Ser660 [HPRD, PhosphoSite, SIGNOR, phosphoELM; PMID 1377674, 1716180]; Ser670 [PhosphoSite]; Ser700 [HPRD, KEA, PhosphoSite, SIGNOR, phosphoELM; PMID 1377674, 92316961]; Ser712 [PhosphoSite, phosphoELM]; Ser737 [HPRD, KEA, PhosphoSite, SIGNOR, phosphoELM; PMID 1377674, 92316961, 19095655]; Ser753 [PhosphoSite, phosphoELM]; Ser768 [HPRD, KEA, PhosphoSite, SIGNOR, phosphoELM; PMID 1377674, 92316961, 19095655]; Ser795 [HPRD, KEA, PhosphoSite, SIGNOR, phosphoELM; PMID 1377674, 92316961, 1716180]; Ser813 [HPRD, KEA, PhosphoSite, SIGNOR, phosphoELM; PMID 1377674, 92316961, 1716180]
CGB3: Ser86 [HPRD, phosphoELM]; Ser116 [HPRD, phosphoELM]; Thr117 [HPRD, PhosphoSite, phosphoELM]
CHCHD3: Thr11 [PhosphoSite, SIGNOR; PMID 17242405]
CHKB: Ser39 [PhosphoSite, SIGNOR; PMID 27149373]; Ser40 [PhosphoSite, SIGNOR; PMID 27149373]
CIITA: Ser834 [HPRD, KEA, PhosphoSite, SIGNOR, phosphoELM; PMID 11416140]; Ser1050 [HPRD, KEA, PhosphoSite, SIGNOR, phosphoELM; PMID 11416140]
CLDN3: Thr192 [HPRD, KEA, PhosphoSite, SIGNOR; PMID 15905176]
COL4A3: Ser1435 [PhosphoSite]; Ser1452 [PhosphoSite]
CREB1: Ser133 [HPRD, KEA, PhosphoSite, phosphoELM; PMID 11018520, 11160957, 11175347, 11698596, 11909979, 11969286, 12235136, 12356771, 15733869, 7958915, 8688081, 8887554, 9528766, 9687510, 9829964]
CREM: Ser87 [HPRD, KEA, PhosphoSite; PMID 8404858]; Ser120 [HPRD; PMID 8404858]
CRHR1: Ser301 [PhosphoSite]; Ser330 [PhosphoSite, phosphoELM]
CSF2RB: Ser601 [NCI-PID, PhosphoSite, phosphoELM; PMID 10477722, 10949031, 16437163, 9389692]
CSK: Ser364 [HPRD, KEA, PhosphoSite, SIGNOR; PMID 11181701, 12600271]
CSNK1A1: Ser218 [PhosphoSite]; Ser242 [PhosphoSite]; Ser246 [PhosphoSite]; Ser270 [PhosphoSite]
CTBP1: Thr144 [PhosphoSite]
CTBP2: Ser164 [PhosphoSite]
CTNNB1: Ser45 [HPRD, PhosphoSite, phosphoELM]; Ser552 [HPRD, PhosphoSite, SIGNOR, phosphoELM; PMID 16476742]; Ser675 [HPRD, PhosphoSite, SIGNOR, phosphoELM; PMID 16476742]
CTNND1: Ser879 [SIGNOR; PMID 22798526]
CTPS1: Thr455 [PhosphoSite, phosphoELM]
CUL5: Ser730 [HPRD, KEA, PhosphoSite, SIGNOR, phosphoELM; PMID 10898738]
CUX1: Ser1215 [PhosphoSite]; Ser1226 [PhosphoSite, phosphoELM]; Ser1237 [PhosphoSite]; Ser1248 [HPRD, PhosphoSite, phosphoELM]; Ser1270 [PhosphoSite]; Ser1281 [HPRD, PhosphoSite, phosphoELM]
CYP17A1: Ser258 [PhosphoSite, phosphoELM]
CYP3A4: Ser116 [PhosphoSite]; Ser119 [PhosphoSite]; Ser134 [PhosphoSite]; Ser259 [PhosphoSite]; Ser478 [PhosphoSite]
DACT1: Ser237 [PhosphoSite]; Ser827 [PhosphoSite]
DAP3: Ser31 [PhosphoSite]; Ser185 [PhosphoSite]; Thr186 [PhosphoSite]; Ser220 [PhosphoSite]
DCX: Ser47 [KEA; PMID 14741102]
DDB1: Ser645 [PhosphoSite]
DDX25: Thr239 [PhosphoSite]
DES: Ser12 [HPRD, PhosphoSite, phosphoELM]; Thr17 [HPRD, PhosphoSite, phosphoELM]; Thr76 [HPRD, PhosphoSite, phosphoELM]
DISC1: Ser58 [PhosphoSite]; Ser713 [PhosphoSite]
DLX3: Ser10 [PhosphoSite]
DMTN: Ser403 [HPRD, KEA, PhosphoSite, phosphoELM; PMID 7615546]
DNAJC5: Ser10 [HPRD, KEA, PhosphoSite, SIGNOR, phosphoELM; PMID 17322306, 17924679, 18088087, 18452278, 18669648, 18707149, 18767875, 19651622, 19664995, 20058876, 20068231, 20166139, 20230923, 11604405, 14997482, 16083285, 17081983, 18951872]
DNM1L: Ser637 [PhosphoSite, phosphoELM]
DOCK1: Ser1250 [PhosphoSite]
DSP: Ser2250 [KEA; PMID 15302935, 7525582]; Ser2849 [HPRD, KEA, PhosphoSite, SIGNOR, phosphoELM; PMID 18669648, 20068231, 7525582, 15302935]
DTNB: Thr11 [PhosphoSite]; Thr424 [PhosphoSite]
DUOX1: Ser955 [PhosphoSite, SIGNOR; PMID 19144650]; Ser1217 [PhosphoSite, SIGNOR; PMID 19144650]
DYNLRB1: Ser73 [PhosphoSite, SIGNOR; PMID 23333499]
E2F1: Thr130 [PhosphoSite, SIGNOR; PMID 33110360]; Ser235 [PhosphoSite, SIGNOR; PMID 33110360]; Ser364 [PhosphoSite, SIGNOR; PMID 33110360]
EEF2K: Ser78 [KEA; PMID 14709557]; Ser366 [HPRD, KEA, SIGNOR; PMID 11171059, 11500364, 14709557, 15024086]; Ser398 [KEA; PMID 14709557]; Ser500 [HPRD, KEA, PhosphoSite, SIGNOR; PMID 11171059]
EIF2S2: Ser218 [KEA; PMID 8024572]
EMD: Ser49 [HPRD, PhosphoSite, phosphoELM]
EMSY: Thr207 [PhosphoSite]
ENSA: Ser109 [PhosphoSite]
EPB42: Ser278 [PhosphoSite, phosphoELM]
ERBB2: Thr686 [KEA, NCI-PID, PhosphoSite, SIGNOR, phosphoELM; PMID 9855018, 18799465]
ESPL1: Ser1501 [PhosphoSite, phosphoELM]
ESR1: Ser236 [PhosphoSite, SIGNOR, phosphoELM; PMID 9891036]; Ser305 [HPRD, PhosphoSite, SIGNOR, phosphoELM; PMID 15193262]
ETV1: Ser191 [HPRD, KEA, PhosphoSite, SIGNOR, phosphoELM; PMID 11551945, 12213813, 12569367, 12917345]; Ser216 [HPRD, KEA, PhosphoSite, phosphoELM; PMID 11551945, 12213813, 12569367, 12917345]; Ser334 [HPRD, KEA, PhosphoSite, SIGNOR, phosphoELM; PMID 12213813, 12569367]
ETV5: Ser367 [PhosphoSite, SIGNOR, phosphoELM; PMID 11682477]
EVL: Ser160 [KEA; PMID 10945997]
EZR: Ser66 [PhosphoSite]
FCER1G: Ser69 [PhosphoSite]
FGA: Ser460 [HPRD, phosphoELM]
FHIP2B: Ser325 [PhosphoSite]
FLNA: Ser343 [KEA; PMID 17564427]; Ser2152 [HPRD, KEA, PhosphoSite, SIGNOR, phosphoELM; PMID 15024089, 15228085]; Thr2336 [KEA; PMID 17564427]; Ser2615 [KEA; PMID 17564427]
FOS: Ser362 [HPRD, KEA, PhosphoSite, SIGNOR, phosphoELM; PMID 1545828, 18452278, 20068231, 8248197, 9920881]
FOXO1: Ser153 [PhosphoSite]; Ser276 [PhosphoSite]
FRAT1: Ser188 [PhosphoSite, SIGNOR; PMID 16982607]
FXYD1: Ser83 [HPRD, PhosphoSite, SIGNOR, phosphoELM; PMID 15621037, 21220422]; Ser88 [HPRD, PhosphoSite, SIGNOR, phosphoELM; PMID 21220422]
FYN: Ser21 [HPRD, PhosphoNetworks, PhosphoSite, Reactome, SIGNOR, phosphoELM; PMID 20658524]
GABBR2: Ser893 [SIGNOR; PMID 11976702]
GABRB1: Ser434 [phosphoELM]
GABRR1: Ser443 [SIGNOR; PMID 12175859]; Ser444 [HPRD, SIGNOR; PMID 12175859]
GAD1: Thr91 [HPRD, PhosphoSite]
GATA3: Ser308 [PhosphoSite]; Ser309 [PhosphoSite]
GATA4: Ser262 [PhosphoSite, phosphoELM]
GCM1: Ser269 [PhosphoSite]; Ser275 [PhosphoSite]
GFAP: Thr7 [HPRD, PhosphoSite, SIGNOR, phosphoELM; PMID 2155236]; Ser8 [HPRD, PhosphoSite, phosphoELM]; Ser13 [HPRD, KEA, PhosphoSite, SIGNOR, phosphoELM; PMID 2114109, 2155236, 7822264, 9099667, 12177195, 12686604]; Ser17 [HPRD, KEA, PhosphoSite, phosphoELM; PMID 2114109, 2155236, 7822264, 12177195]; Ser38 [HPRD, KEA, PhosphoSite, SIGNOR, phosphoELM; PMID 2114109, 2155236, 7822264, 12177195, 12686604, 9099667]
GFPT1: Ser205 [HPRD, PhosphoSite, phosphoELM]; Ser235 [PhosphoSite, phosphoELM]
GFPT2: Ser202 [PhosphoSite, phosphoELM]
GJA1: Ser364 [PhosphoSite]; Ser365 [PhosphoSite]; Ser369 [PhosphoSite]; Ser373 [PhosphoSite]
GJA5: Ser120 [HPRD, KEA, PhosphoSite, SIGNOR; PMID 10728420]; Ser345 [HPRD, KEA, SIGNOR; PMID 10728420]
GJB1: Ser233 [HPRD, KEA, PhosphoSite, SIGNOR, phosphoELM; PMID 8390988]
GLI1: Thr374 [PhosphoSite]; Ser544 [PhosphoSite]; Ser560 [PhosphoSite]; Ser640 [PhosphoSite]
GLI3: Ser849 [NCI-PID, PhosphoSite, Reactome, SIGNOR; PMID 10693759]; Ser865 [NCI-PID, PhosphoSite, Reactome, SIGNOR; PMID 10693759]; Ser877 [NCI-PID, PhosphoSite, Reactome, SIGNOR; PMID 10693759]; Ser907 [NCI-PID, PhosphoSite, Reactome, SIGNOR; PMID 10693759]; Ser980 [NCI-PID, PhosphoSite, Reactome, SIGNOR; PMID 10693759]; Ser1006 [NCI-PID, PhosphoSite, Reactome, SIGNOR; PMID 10693759]
GMFB: Thr27 [HPRD, KEA, PhosphoSite, SIGNOR, phosphoELM; PMID 9030586]; Ser83 [HPRD, KEA, PhosphoSite, SIGNOR, phosphoELM; PMID 9030586]
GNA13: Thr203 [HPRD, KEA, PhosphoSite, SIGNOR, phosphoELM; PMID 12399457]
GNMT: Ser10 [HPRD, KEA; PMID 12697024, 2722853]
GP1BB: Ser191 [HPRD, KEA, PhosphoSite, SIGNOR, phosphoELM; PMID 18088087, 19651622, 20058876, 20166139, 2504723, 89359414]; Ser396 [KEA; PMID 2504723]
GPKOW: Ser27 [PhosphoSite, SIGNOR; PMID 21880142]; Thr316 [PhosphoSite, SIGNOR; PMID 21880142]
GPR15: Ser357 [PhosphoSite]
GRIA1: Ser863 [HPRD, KEA, PhosphoSite, SIGNOR; PMID 8663994]; Ser873 [HPRD, PhosphoSite, phosphoELM]
GRIA4: Ser862 [HPRD, KEA, PhosphoSite, SIGNOR, phosphoELM; PMID 10366608, 12536214]
GRIK2: Ser697 [PhosphoSite, phosphoELM]; Ser715 [HPRD, SIGNOR, phosphoELM; PMID 8094892]
GRIN2B: Ser1166 [PhosphoSite, SIGNOR; PMID 24431445]
GRK1: Ser21 [HPRD, KEA, PhosphoSite, phosphoELM; PMID 15946941]
GRK2: Ser685 [HPRD, KEA, PhosphoSite, SIGNOR, phosphoELM; PMID 11278469]
GRK7: Ser23 [KEA, PhosphoSite, phosphoELM; PMID 15946941]; Ser36 [KEA, PhosphoSite, phosphoELM; PMID 15946941]
GSK3A: Ser21 [HPRD, KEA, PhosphoSite, SIGNOR, phosphoELM; PMID 11035810, 11749387, 11884598, 12054501, 18691976, 19413330, 8524413]
GSK3B: Ser9 [HPRD, KEA, PhosphoSite, SIGNOR, phosphoELM; PMID 12054501, 18669648, 18691976, 11035810, 12147701, 15845746, 16039586, 16522636, 16543730, 8524413, 19836308]
GSTA4: Ser189 [PhosphoSite]
GSTP1: Ser185 [PhosphoSite]
GYS1: Ser8 [HPRD, KEA, PhosphoSite, SIGNOR; PMID 2117608, 6263629]; Ser698 [SIGNOR; PMID 196939]; Ser710 [HPRD, KEA, PhosphoSite; PMID 18691976, 19413330, 2117608]
H1-4: Ser36 [HPRD, PhosphoSite, phosphoELM]
H2BC5: Ser15 [phosphoELM]; Ser33 [PhosphoSite, phosphoELM]; Ser37 [PhosphoSite, phosphoELM]
H3-3B: Ser11 [HPRD, PhosphoSite, SIGNOR, phosphoELM; PMID 10464286]; Ser29 [HPRD, PhosphoSite, phosphoELM]
H3C3: Ser11 [KEA; PMID 11749379]
HAND1: Ser98 [HPRD, KEA, PhosphoSite, SIGNOR, phosphoELM; PMID 14636580]; Thr107 [HPRD, KEA, SIGNOR, phosphoELM; PMID 14636580]; Ser109 [HPRD, KEA, SIGNOR, phosphoELM; PMID 14636580]
HDAC4: Ser265 [PhosphoSite]; Ser266 [PhosphoSite]; Ser584 [PhosphoSite]
HDAC5: Ser279 [PhosphoSite, SIGNOR; PMID 22865920]; Ser280 [PhosphoSite]
HDAC8: Ser39 [HPRD, KEA, NCI-PID, PhosphoSite, SIGNOR, phosphoELM; PMID 14701748, 16809764]
HEXIM1: Ser158 [PhosphoSite]
HIF1A: Thr63 [PhosphoSite]; Thr455 [PhosphoSite]; Ser465 [PhosphoSite]; Ser692 [PhosphoSite]; Thr700 [PhosphoSite]; Ser727 [PhosphoSite]; Ser760 [PhosphoSite]; Ser761 [PhosphoSite]; Ser809 [PhosphoSite]
HLA-A: Ser337 [PhosphoSite]; Ser343 [PhosphoSite]
HMGCR: Ser872 [HPRD, KEA, PhosphoSite, SIGNOR; PMID 2369897]
HMGN1: Ser7 [HPRD, KEA, PhosphoSite, SIGNOR, phosphoELM; PMID 11438671, 12773393, 17924679, 20166139]; Ser21 [HPRD, KEA, PhosphoSite, phosphoELM; PMID 10739259, 11438671, 20068231]; Ser25 [HPRD, KEA, PhosphoSite, phosphoELM; PMID 11438671, 20068231]
HMGN2: Ser25 [HPRD, KEA, PhosphoSite; PMID 11438671]; Ser29 [HPRD, KEA, PhosphoSite, phosphoELM; PMID 11438671]
HNRNPA1: Ser199 [PhosphoSite, phosphoELM]
HNRNPD: Ser87 [HPRD, KEA, PhosphoSite, SIGNOR, phosphoELM; PMID 11903055, 12819195, 17287340, 19651622]
HRH1: Ser396 [SIGNOR; PMID 15328002]; Ser398 [PhosphoSite, SIGNOR, phosphoELM; PMID 15328002]
HSF1: Ser320 [HPRD, PhosphoSite, RLIMS-P, SIGNOR; PMID 21085490]
HSP90AA1: Thr90 [PhosphoSite, SIGNOR; PMID 21919888]; Thr212 [HPRD, PhosphoSite]
HSP90AB1: Thr89 [PhosphoSite]
HSPA1A: Ser418 [PhosphoSite]
HSPB1: Ser78 [HPRD, PhosphoSite, phosphoELM]; Ser82 [HPRD, PhosphoSite, phosphoELM]; Thr143 [PhosphoSite]
HSPB6: Ser16 [HPRD, KEA, PhosphoSite, SIGNOR; PMID 11749379, 10196226]
HSPB8: Ser57 [KEA, PhosphoSite; PMID 18298377]
HTT: Ser2548 [SIGNOR; PMID 35908190]
IGF2R: Ser2347 [SIGNOR; PMID 8318012]
IMMT: Ser528 [PhosphoSite, SIGNOR; PMID 27153535]
INVS: Thr795 [PhosphoSite]
IQGAP2: Thr716 [PhosphoSite]
IRS1: Ser794 [KEA; PMID 12624099]; Ser1100 [SIGNOR; PMID 17360977]; Ser1222 [SIGNOR; PMID 17360977]; Ser1223 [SIGNOR; PMID 17360977]
ITGA4: Ser1021 [HPRD, KEA, PhosphoSite, SIGNOR, phosphoELM; PMID 11533025, 18578522, 18707149, 20166139]
ITGB4: Ser1364 [PhosphoSite, SIGNOR, phosphoELM; PMID 17615294]
ITPKA: Ser121 [SIGNOR; PMID 9374536]; Thr311 [HPRD, KEA, PhosphoSite, phosphoELM; PMID 9155020, 9374536]
ITPR1: Ser1583 [HPRD, PhosphoSite, phosphoELM]; Ser1588 [KEA; PMID 14741364, 19144319]; Ser1598 [HPRD, KEA, SIGNOR; PMID 12529267, 18669648, 18767875, 19007248, 20068231, 20166139]; Ser1749 [HPRD, PhosphoSite, phosphoELM]; Ser1764 [HPRD, KEA, SIGNOR; PMID 8132598, 12529267, 18669648, 19651622, 20068231]
KCNA1: Ser446 [PhosphoSite]
KCNA4: Thr601 [PhosphoSite]
KCND2: Thr38 [KEA; PMID 10681507]; Ser552 [KEA, PhosphoSite; PMID 10681507]
KCNH2: Ser283 [HPRD, KEA, PhosphoSite, SIGNOR, phosphoELM; PMID 11953308, 10488078]; Ser797 [HPRD, KEA; PMID 10837251, 11953308, 19651622]; Ser890 [PhosphoSite, SIGNOR; PMID 10488078]; Thr895 [PhosphoSite, SIGNOR; PMID 10488078]; Ser1137 [HPRD, KEA, PhosphoSite, SIGNOR, phosphoELM; PMID 10837251, 11953308, 19651622, 10488078]
KCNJ11: Thr224 [KEA; PMID 11749379]; Ser372 [KEA; PMID 11749379]
KCNJ12: Ser431 [HPRD, KEA, SIGNOR; PMID 11181181]
KCNJ13: Ser287 [PhosphoSite, SIGNOR; PMID 18976636]
KCNJ2: Ser425 [PhosphoSite]
KCNJ3: Ser385 [PhosphoSite, SIGNOR; PMID 19151997]
KCNJ4: Ser443 [KEA; PMID 11749379]
KCNJ5: Thr199 [PhosphoSite]; Ser412 [PhosphoSite]
KCNK3: Ser393 [PhosphoSite, SIGNOR; PMID 21357689]
KCNK9: Ser373 [PhosphoSite, SIGNOR; PMID 21357689]
KCNMA1: Ser934 [KEA; PMID 11749379]
KCNN2: Ser135 [PhosphoSite]; Ser464 [PhosphoSite, SIGNOR; PMID 16513649]; Ser567 [PhosphoSite, SIGNOR; PMID 16513649]; Ser568 [PhosphoSite, SIGNOR; PMID 16513649]; Ser569 [PhosphoSite, SIGNOR; PMID 16513649]
KCNN4: Ser334 [PhosphoSite, SIGNOR; PMID 25274816]
KCNQ1: Ser27 [PhosphoSite]
KCNQ2: Ser438 [PhosphoSite]; Ser455 [PhosphoSite]
KCNQ5: Ser88 [PhosphoSite, SIGNOR; PMID 30061510]
KDELR1: Ser209 [PhosphoSite, SIGNOR; PMID 14517323]
KDM3A: Ser265 [PhosphoSite]
KLF1: Thr23 [HPRD, KEA, phosphoELM; PMID 9722526]
KLHL3: Ser433 [PhosphoSite]
KRAS: Ser181 [PhosphoSite]
KSR1: Ser751 [PhosphoSite]; Ser888 [PhosphoSite]
LAMTOR4: Ser67 [PhosphoSite]
LASP1: Ser99 [SIGNOR; PMID 12432067]; Ser146 [HPRD, PhosphoSite, SIGNOR, phosphoELM; PMID 12432067, 12571245, 22665060]
LCK: Ser42 [HPRD, KEA, PhosphoSite, SIGNOR, phosphoELM; PMID 8506364, 8226850]
LCP1: Ser5 [HPRD, KEA, PhosphoSite, SIGNOR, phosphoELM; PMID 10446213, 19651622, 20058876, 20166139, 20230923, 16636079]; Ser7 [PhosphoSite, phosphoELM]
LIPE: Ser853 [HPRD, KEA, PhosphoSite, SIGNOR, phosphoELM; PMID 9417067, 11581251]; Ser855 [HPRD, KEA, PhosphoSite, SIGNOR, phosphoELM; PMID 9417067, 9636039]; Ser950 [HPRD, KEA, PhosphoSite, Reactome, SIGNOR, phosphoELM; PMID 14641008, 9417067, 11581251]; Ser951 [HPRD, KEA, PhosphoSite, SIGNOR, phosphoELM; PMID 14641008, 9417067, 11581251]
LRP1: Ser4517 [PhosphoSite, phosphoELM]; Ser4520 [HPRD, KEA, PhosphoSite, SIGNOR, phosphoELM; PMID 11158305, 19651622, 12069755]
LRP6: Thr1548 [PhosphoSite]
LRRK2: Ser910 [PhosphoSite]; Ser935 [PhosphoSite]; Ser1443 [PhosphoSite]; Ser1444 [PhosphoSite, SIGNOR; PMID 24351927]
MAP1LC3A: Ser12 [PhosphoSite]
MAP2: Ser319 [HPRD, KEA; PMID 11029056]; Ser1675 [HPRD, KEA, PhosphoSite; PMID 11029056]; Ser1679 [HPRD, PhosphoSite, SIGNOR; PMID 11029056]; Ser1710 [HPRD, PhosphoSite, SIGNOR; PMID 11029056]; Ser1742 [SIGNOR; PMID 11029056]; Ser1782 [HPRD, PhosphoSite, SIGNOR, phosphoELM; PMID 11029056]
MAP3K3: Ser166 [HPRD, KEA; PMID 12392720, 18691976, 19651622, 12761204]; Ser197 [HPRD, KEA, PhosphoSite, phosphoELM; PMID 12392720, 18691976, 19651622, 12761204]; Ser337 [HPRD, KEA; PMID 12392720, 18691976, 12761204]; Ser368 [HPRD, KEA, PhosphoSite, phosphoELM; PMID 12392720, 18691976, 12761204]